Type: complex
Organism: Homo sapiens

Targets:
- [this complex] up-regulates TP53 by acetylation at Lys120, Lys382. PMID 23431171
- [this complex] up-regulates RUNX1 by binding. PMID 11742995
- [this complex] up-regulates RUNX2 by binding. PMID 11965546

Regulator: KAT6A/KAT6B
Identifier: SIGNOR-C54
Members: KAT6B, KAT6A